# Neurexin;Other_receptors
Organism: Homo sapiens
Source: Almen2009, classes

Members (3):
1. NRXN1, NRXN2, NRXN3